Compound: Naringin chalcone
KEGG compound C16423

Properties:
- Formula: C27H32O14
- Exact mass: 580.1792
- Mol weight: 580.53

Reactions:
- 4-Coumarate <=> Naringin chalcone (R08023)
- Naringin chalcone <=> Naringin (R08024)

Classification:
- Glycosides > O-glycosides > Chalcone glycosides

Cross-references:
- PubChem: 47205721
- ChEBI: 80492
- J-GLOBAL: J1.846.065C
